Involvement of accessory proteins in diseases
Accessory proteins of the RAS-MAPK pathway: moving from the side line to the front line. Silke Pudewell, et al. Commun Biol. 2021;4:696. PMC8187363, F3

The canonical RAS/MAPK pathway is tightly regulated by many proteins, attenuators and negative feedback mechanisms. Mutations in regulators like accessory proteins can lead to a dysregulated RAS/MAPK pathway and therefore to a variety of diseases as cancer and RASopathies (a). The genomic amplification of Paxillin is found in many NSCLC patients and activates the focal adhesion complex downstream of integrins (1). Loss-of-function mutations of SPRED1 activate the RAS-MAPK pathway and lead to Legius syndrome (germline) and hepatocellular carcinoma (somatic) (2). IQGAP1 mutations are often associated with tumour formation and metastasis (3), whereas KSR is a central player in KRAS-driven cancers, inducing proliferation and survival (4). Mild gain-of-function mutations of SHOC2 lead to Noonan-like syndrome with loose anagen hair or Mazzanti syndrome, other somatic mutations can lead to hypertrophic cardiomyopathy or tumourigenesis (5). The signalling of BCR-ABL-positive cells in chronic myeloid leukaemia is also dependent on GAB2 activation, cross-linking AKT and RAS pathway (6). The adaptor protein SHP2 is not only part of hyperactive RAS signalling in cancer cells, but is of major importance in the inactivation of T cells, inhibiting the TCR signal in response to ligand binding to PD-1 (b). FHL1 is involved in the development of cardiac hypertrophy, which is caused by a gain-of-function mutation, leading to increased ERK signalling (c).

Automatic matches of the figure's words to Homo sapiens gene names (unchecked): SRC, GRB2, LCK, ZAP70, IQGAP1, SHOC2, FHL1, BCR, GAB2
Automatic matches of the figure's words to Mus musculus gene names (unchecked): Src, Grb2, ras, Pd, Lck, Zap70, Iqgap1, Shoc2, Fhl1, Bcr, Gab2
